Enzyme: 8-hydroxy-5-deazaflavin:NADPH oxidoreductase
EC 1.5.1.40
Class: Oxidoreductases > Acting on the CH-NH group of donors > With NAD+ or NADP+ as acceptor
Systematic name: reduced coenzyme F420:NADP+ oxidoreductase
Also called: 8-OH-5dFl:NADPH oxidoreductase

[Reaction]
* reduced coenzyme F420 + NADP+ = oxidized coenzyme F420 + NADPH + H+

[Reactions in KEGG]
* Reduced coenzyme F420 + NADP+ <=> Coenzyme F420 + NADPH + H+ (R09749)

[Substrates]
* reduced coenzyme F420; NADP+

[Products]
* oxidized coenzyme F420; NADPH; H+

[Comment]
* The enzyme has an absolute requirement for both the 5-deazaflavin structure and the presence of an 8-hydroxy group in the substrate [1].

[Orthologs]
* 8-hydroxy-5-deazaflavin:NADPH oxidoreductase (fno, K06988)

[History]
* EC 1.5.1.40 created 2011

[References]
* Eker AP et al. Characterization of an 8-hydroxy-5-deazaflavin:NADPH oxidoreductase from Streptomyces griseus. Biochim Biophys Acta 990:80-6 (1989) PMID:2492438
